# acoR regulon

Organism: Bacillus subtilis subsp. subtilis str. 168
Source: Abasy Atlas

Activated targets (4):
- acoA (BSU08060), acetoin:2,6-dichlorophenolindophenol oxidoreductase subunit alpha: weak evidence
- acoC (BSU08080), dihydrolipoyllysine-residue acetyltransferase component of acetoin cleaving system: weak evidence
- acoB (BSU08070), acetoin:2,6-dichlorophenolindophenol oxidoreductase subunit beta: weak evidence
- acoL (BSU08090), dihydrolipoyl dehydrogenase: weak evidence

Regulator gene: BSU08100, transcriptional regulator (AcoR-acetoin)
